Data on one enzyme class from the literature (BRENDA) (part 1 of 4)
Reaction: CO + H2O + 2 oxidized ferredoxin = CO2 + 2 reduced ferredoxin + 2 H+
Reaction and mechanism in Moorella thermoacetica: CO + H2O + 2 oxidized ferredoxin = CO2 + 2 reduced ferredoxin + 2 H+ (ping-pong mechanism) [Seravalli 1995]; CO + H2O + 2 oxidized ferredoxin = CO2 + 2 reduced ferredoxin + 2 H+ (enzyme also catalyzes acetyl-CoA/CoA and acetyl-CoA/CO exchange reaction, enzyme has both CO-dehydrogenase and acetyl-CoA synthase activity) [Ramer 1989]; CO + H2O + 2 oxidized ferredoxin = CO2 + 2 reduced ferredoxin + 2 H+ (mechanism, CO binding labilizes the hydroxyl bridging Ni and Fe and increases the nucleophilic tendency toward attacking Ni-bound carbonyl) [Feng 2004b]; CO + H2O + 2 oxidized ferredoxin = CO2 + 2 reduced ferredoxin + 2 H+ (CO2/CO tunnel gating mechanism) [Volbeda 2004]; CO + H2O + 2 oxidized ferredoxin = CO2 + 2 reduced ferredoxin + 2 H+ (CO and CO2 enter and exit the enzyme at the water channel along the betabeta subunit interface. CO either enters the enzyme and migrates through the tunnel before binding at the A-cluster, or it binds the A-cluster directly from solvent) [Tan 2006]
Natural substrates and products in Moorella thermoacetica: CO + H2O + electron acceptor -> ? (the physiological role of the enzyme in acetyl-CoA synthesis is the reduction of CO2 to a bound CO, the physiological electron acceptor is not known and may be different in different organisms) [Fuchs 1986]; CO + H2O + oxidized ferredoxin -> CO2 + reduced ferredoxin (initial step of CO metabolism in acetogenic bacteria) [Ragsdale 1983]; CO + H2O + electron acceptor -> ? (ferredoxin and a membrane-bound b-type cytochrome are considered to be the native electron carriers) [Drake 1980]; CO + H2O + oxidized cytochrome b -> CO2 + reduced cytochrome b (membrane-bound b-type, native electron carrier) [Drake 1980]; CO + H2O + oxidized ferredoxin -> CO2 + reduced ferredoxin [Drake 1980]; CO + H2O + electron acceptor -> ? (the formation of acetyl-CoA from methyltetrahydrofolate requires several enzymes, including CO dehydrogenase) [Lebertz 1987]; CO + H2O + electron acceptor -> ? (catalyzes the final step in the synthesis of acetyl-CoA) [Wood 1986, Raybuck 1988]; CO + H2O + electron acceptor -> ? (key role of the enzyme in the synthesis of acetyl-CoA) [Ragsdale 1985]; CO + H2O + oxidized ferredoxin -> CO2 + reduced ferredoxin (acetate biosynthesis pathway, catalyzes an exchange reaction between CO and the carbonyl group of acetyl-CoA) [Ragsdale 1985]; CO + H2O + electron acceptor -> ? (delivery of a low-potential electron to the CO-bound NiFe complex is the physiological function of the CO oxidation reaction catalyzed by the enzyme) [Shin 1992]; CO + H2O + electron acceptor -> ? (the enzyme is involved in the Wood pathway of acetyl-CoA synthesis) [Lu 1991]; CO + H2O + acceptor -> CO2 + reduced acceptor [Kung 2009]
Substrates and products in Moorella thermoacetica: CO + H2O + ferredoxin -> CO2 + reduced ferredoxin [Fuchs 1986, Ragsdale 1983]; CO + H2O + methyl viologen <=> CO2 + reduced methyl viologen [Fuchs 1986]; CO + H2O + methylene blue -> CO2 + reduced methylene blue [Fuchs 1986, Ragsdale 1983]; CO + H2O + rubredoxin -> CO2 + reduced rubredoxin (most efficient electron acceptor) [Fuchs 1986, Ragsdale 1983]; CO + H2O + flavodoxin -> CO2 + reduced flavodoxin [Ragsdale 1983]; CO + H2O + FMN -> CO2 + FMNH2 [Ragsdale 1983, Drake 1980, Lu 1991]; CO + H2O + methyl viologen -> CO2 + reduced methyl viologen [Ragsdale 1983, Wood 1986]; CO + H2O + oxidized ferredoxin -> CO2 + reduced ferredoxin (ferredoxin I and II) [Ragsdale 1983]; CO + H2O + oxidized flavodoxin -> CO2 + reduced flavodoxin [Ragsdale 1983, Drake 1980]; CO + H2O + oxidized methyl viologen -> CO2 + reduced methyl viologen [Ragsdale 1983, Drake 1980]; CO + H2O + oxidized methylene blue -> CO2 + reduced methylene blue [Ragsdale 1983]; CO + H2O + oxidized rubredoxin -> CO2 + reduced rubredoxin (most efficient electron acceptor) [Ragsdale 1983]; CO + H2O + oxidized viologen -> CO2 + reduced viologen [Ragsdale 1983]; pure enzyme has no hydrogenase or formate dehydrogenase activity [Ragsdale 1983]; CO + H2O + cytochrome b -> CO2 + reduced cytochrome b [Drake 1980]; CO + H2O + cytochrome c3 -> CO2 + reduced cytochrome c3 (cytochrome 3 from Desulfovibrio vulgaris) [Drake 1980]; CO + H2O + ferredoxin -> CO2 + reduced ferredoxin (active with ferredoxin obtained from Clostridium thermoaceticum, no activity with ferredoxin from spinach) [Drake 1980]; CO + H2O + methyl viologen -> CO2 + reduced methyl viologen (no activity with FAD, NAD+ and NADP+) [Drake 1980]; CO + H2O + oxidized cytochrome c3 -> CO2 + reduced cytochrome c3 (Desulfovibrio vulgaris cytochrome c3) [Drake 1980]; CO + H2O + oxidized ferredoxin -> CO2 + reduced ferredoxin (ferredoxin from Clostridium pasteurianum is also a substrate) [Drake 1980]; spinach ferredoxin, FAD, NAD+ and NADP+ are not reduced [Drake 1980]; CO + H2O + methyl viologen -> CO2 + reduced methyl viologen (catalyzes at a low rate an exchange between CO2 and the carbonyl group of acetyl-CoA) [Ragsdale 1985]; CO + H2O + methyl viologen -> CO2 + reduced methyl viologen (catalyzes an exchange reaction between CO and the carbonyl group of acetyl-CoA) [Ragsdale 1985, Raybuck 1988]; CO + H2O + oxidized ferredoxin -> CO2 + reduced ferredoxin [Ragsdale 1985]; CO + H2O + methyl viologen -> CO2 + reduced methyl viologen (catalyzes reversible decarbonylation of acetyl-CoA with retention of stereochemistry at the methyl group) [Raybuck 1987]
Substrates and products in Moorella thermoacetica: CO + H2O + methyl viologen -> CO2 + reduced methyl viologen (catalyzes the synthesis of acetyl-CoA from methyl corrinoid, Co and CoASH) [Raybuck 1988]; acetyl-SCoA + CO <=> acetyl-SCoA + CO (acetyl-CoA/CO exchange reaction, 14C experiments prove that the enzyme can cleave both the carbon-carbon and carbon-sulfur bonds of acetyl-CoA as well as to store methyl, CO, and CoA fragments at the active site) [Ramer 1989]; acetyl-SCoA + CoASH <=> acetyl-SCoA + CoASH (acetyl-CoA/CoA exchange reaction) [Ramer 1989]; CO + H2O + methyl viologen -> CO2 + reduced methyl viologen (catalyzes the exchange reaction between coenzyme A and acetyl-CoA) [Ramer 1989, Lu 1991]; CO + H2O + methyl viologen -> CO2 + reduced methyl viologen (catalyzes the exchange reaction between propionyl-CoA and CoA at 7% of the exchange with acetyl-CoA) [Ramer 1989]; propionyl-SCoA + CoASH <=> propionyl-SCoA + CoASH (acetyl-CoA/CoA exchange reaction) [Ramer 1989]; CO + H2O + acceptor <=> CO2 + reduced acceptor [Kim 2004, Lindahl 2008, Tan 2007, Doukov 2008, Seravalli 2008b]; CO + H2O + acceptor -> CO2 + reduced acceptor [Tan 2005, Tan 2007, Doukov 2008, Tan 2008]
Cofactors in Moorella thermoacetica: Ni-Fe-S center (uses a Ni-Fe-S center called the C-cluster to reduce carbon dioxide to carbon monoxide and uses a second Ni-Fe-S center, called the A-cluster, to assemble acetyl-CoA from a methyl group, coenzyme A, and C-cluster-generated CO) [Doukov 2008]; Ni-Fe-4S center (active site called the C-cluster) [Tan 2008]
Metals and ions in Moorella thermoacetica: Iron (CO oxidation occurs at Ni- and FeS containing center C, electrons are transferred from cluster C via center B to external electron acceptors) [Fuchs 1986]; Iron (the alphabeta dimer contains approximately 9-11 mol of iron and 12-14 mol of acid-labile sulfur per mol of dimer) [Fuchs 1986]; Nickel (the alphabeta dimer contains approximately 2 mol of nickel per mol of dimer) [Fuchs 1986]; Zinc (the alphabeta dimer contains approximately 1 mol of zinc per mol of dimer) [Fuchs 1986]; Fe2+ [Ragsdale 1983]; Iron (contains 11 mol of iron and 14 mol of acid-labile sulfur per mol of alphabeta dimer) [Ragsdale 1983]; Ni2+ [Ragsdale 1983, Drake 1980]; Nickel (contains 2 mol of nickel per mol of alphabeta dimer) [Ragsdale 1983]; Zinc (contains 1 mol of zinc per mol of alphabeta dimer) [Ragsdale 1983]; Nickel (contains 2-3 mol of nickel per mol of enzyme) [Diekert 1983]; Nickel (both CO and CoASH bind near the nickel site, nickel may therefore be the active metal center for C-C bond formation) [Raybuck 1987]; Iron (the NiFe complex is required for catalyzing the exchange reaction and the acetyl-CoA synthase reaction) [Shin 1992]; Nickel (the NiFe complex is required for catalyzing the exchange reaction and the acetyl-CoA synthase reaction) [Shin 1992]; Iron [Seravalli 1997, Kim 2004]; Nickel [Kim 2004, Volbeda 2004]; Iron (4Fe-4S cluster) [Volbeda 2004]; Fe2+ (contains a NiFe center, called C-cluster) [Lindahl 2008]; Ni2+ (contains a NiFe center, called C-cluster) [Lindahl 2008]; no oligomerization or activity in the presence of Co2+, Zn2+, and Cu2+, oligomerization but no exhibition of catalytic activity in the presence of Pd2+ and Pt2+ [Tan 2007]; Ni2+ (contains Ni2+-activated alpha subunits, Ni2+ is required for activity and oligomerization) [Tan 2007]; Ni-Fe-S center [Doukov 2008]; Ni2+ (activates) [Tan 2008]; Fe2+ (contains iron) [Kung 2009]; Ni2+ (contains nickel) [Kung 2009]
Activators (+) in Moorella thermoacetica: Nickel (Ni-activated alpha subunit rapidly and reversibly accepts a methyl group) [Tan 2005]
Inhibitors (-) in Moorella thermoacetica: CN- (0.04 mM, 60% inhibition within 10 s, CO reverses inhibition) [Ragsdale 1983]; KCN (CO reverses cyanide inhibition, but promotes reaction with methyl iodide) [Ragsdale 1983, Drake 1980]; methyl iodide (CO promotes inhibition; irreversible inhibition) [Ragsdale 1983]; pyruvate and ATP have no effect [Ragsdale 1983]; CN- (KCN, reversible) [Drake 1980]; not affected by propyl iodide, methyl iodide, carbon tetrachloride,or metal chelators; not inhibited by propyl iodide, methyl iodide, carbon tetrachloride, EDTA or nitrilotriacetate [Drake 1980]; 5,5'-dithiobis (2-nitrobenzoate) [Ragsdale 1985]; Mersalyl acid [Ragsdale 1985]; methyl iodide [Ragsdale 1985]; phenylglyoxal, methylglyoxal, butanedione, mersalyl acid, methyl iodide, 5,5'-dithiobis (2-nitrobenzoate) and sodium dithionite inhibits the exchange reaction between CO and acetyl-CoA [Ragsdale 1985]; SCN- (binds to C-center, mixed partial inhibition) [Seravalli 1995]; 1,10-phenanthroline (1 mM, inactivates CO/acetyl-CoA exchange activity completely but has no effect on CO oxidation) [Shin 1992]; CO [Shin 1992]; CN- (CO, CO2 and COS reverse inhibition; dithionite slows the inhibition, but cannot reactivate the enzyme) [Anderson 1994]; butyryl-CoA [Raybuck 1988]; CoASH [Raybuck 1988, Ramer 1989]; crotonyl-CoA [Raybuck 1988]; dephospho-CoASH [Raybuck 1988]; desulfo-CoA [Raybuck 1988]; pivaloylpantetheine-SH [Raybuck 1988]; propionyl-CoA [Raybuck 1988]; CN- (1.2 mM, 98% inhibition of acetyl-CoA/CoA exchange reaction) [Lu 1991]; CO (inhibition of the exchange reaction between acetyl-CoA and CoA) [Lu 1991]; N2O (inhibition of the exchange reaction between acetyl-CoA and CoA) [Lu 1991]; CN- binds directly to the C-cluster [Anderson 1993]; Sulfide (partial) [Feng 2004b]; CO (weak, isolated alpha subunit) [Tan 2005]; S2- (partial inhibitor) [Lindahl 2008]; cyanide [Kung 2009]
Ki in Moorella thermoacetica: 16 mM for SCN (assay at pH 5.5, Ki depends on pH and temperature) [Seravalli 1995]; 830 mM for SCN (assay at pH 10.7, Ki depends on pH and temperature) [Seravalli 1995]; 0.4 mM for CO (noncompetitive inhibition of the acetyl-CoA exchange reaction) [Shin 1992]; 0.007 mM for CoASH (inhibition of CO/acetyl-CoA exchange reaction) [Raybuck 1988]; 0.035 mM for dephospho-CoASH (inhibition of CO/acetyl-CoA exchange reaction) [Raybuck 1988]; 1.2 mM for pivaloylpantetheine-SH (inhibition of CO/acetyl-CoA exchange reaction) [Raybuck 1988]; 1.3 mM for propionyl-CoA (inhibition of CO/acetyl-CoA exchange reaction) [Raybuck 1988]; 1.4 mM for crotonyl-CoA (inhibition of CO/acetyl-CoA exchange reaction) [Raybuck 1988]; 1.45 mM for butyryl-CoA (inhibition of CO/acetyl-CoA exchange reaction) [Raybuck 1988]; 6 mM for desulfo-CoA (inhibition of CO/acetyl-CoA exchange reaction) [Raybuck 1988]; 0.007 mM for CoASH [Ramer 1989]; 0.4 mM for CO (inhibition of acetyl-CoA/CoA exchange reaction) [Lu 1991]; 0.00006 mM for Sulfide (pH 7.5, 30°C) [Feng 2004b]; 1.5 mM for CO (25°C) [Tan 2005]
KM in Moorella thermoacetica: 3.03 mM for methyl viologen (50°C, pH 8.4) [Ragsdale 1983]; 3.03 mM for methyl viologen (pH 8.4, 50°C) [Ragsdale 1983]; 0.01 mM for CO (CO/acetyl-CoA exchange reaction) [Raybuck 1988]; 0.6 mM for acetyl-CoA (CO/acetyl-CoA exchange reaction) [Raybuck 1988]; 0.05 mM for CoA (acetyl-CoA/CoA exchange reaction) [Ramer 1989]; 1.5 mM for acetyl-CoA (acetyl-CoA/CoA exchange reaction) [Ramer 1989]; 5 mM for propionyl-CoA [Ramer 1989]; 0.008 mM for Ferredoxin [Seravalli 1997]; 0.098 mM for CO (at 10°C) [Seravalli 1997]; 0.1 mM for CO (at 15°C) [Seravalli 1997]; 0.106 mM for CO (at 5°C) [Seravalli 1997]; 0.03 mM for CO (25°C, isolated alpha subunit) [Tan 2005]
kcat in Moorella thermoacetica: 42000/min/Ni, substrate methyl viologen [Diekert 1983]; pH 5.3, 50°C, activity of CO oxidation to CO2, ferredoxin II as electron carrier, turnover number is approximately 780 mol/mol of CO dehydrogenase [Ragsdale 1985]; 1.17 s-1 for CO (turnover mumber for CO/CO2 exchange reaction) [Ragsdale 1985]; 13 s-1 for CO (CO oxidation, 50°C, pH 5.3, electron acceptor ferredoxin II) [Ragsdale 1985]; 600 s-1 for CO (CO oxidation, at 55°C, pH 7.6) [Seravalli 1995]; 3250 s-1 for CO (CO oxidation, extrapolated maximum value at 55°C, pH 10.8) [Seravalli 1995]; 22 s-1 for CO (CO oxidation, at 1°C) [Anderson 1994]; 1.17 s-1 for CO [Raybuck 1988]; 7.33 s-1 for CO (acetyl-CoA/CO exchange reaction) [Raybuck 1988]; 10 s-1 for CO (at 5°C) [Seravalli 1997]; 37 s-1 for CO (at 10°C) [Seravalli 1997]; 95 s-1 for CO (at 15°C) [Seravalli 1997]; 11 s-1 for CO (25°C, isolated alpha subunit) [Tan 2005]
Specific activity in Moorella thermoacetica: 120 µmol/min/mg (electron acceptor ferredoxin) [Fuchs 1986]; 675 µmol/min/mg (electron acceptor methyl viologen) [Ragsdale 1983]; 435 µmol/min/mg [Diekert 1983]; method for in situ assay [Drake 1980]; 0.32 µmol/min/mg (CO/acetyl-CoA exchange reaction) [Shin 1992]; 250 µmol/min/mg (CO oxidation) [Shin 1992]; 7 µmol/min/mg (acetyl-CoA/CoA exchange reaction at pH 6.0 and 45°C, 100% CO in the gas phase) [Lu 1991]; 28 µmol/min/mg (acetyl-CoA/CoA exchange reaction at pH 6.0 and 45°C, CO in the gas phase replaced by N2) [Lu 1991]; 220 µmol/min/mg [Xia 1996]; 100 µmol/min/mg (25°C, mutant A265M) [Tan 2005]; 200 µmol/min/mg (25°C, wild type) [Tan 2005]; 280 µmol/min/mg (25°C, mutant A110C) [Tan 2005]; 300 µmol/min/mg (25°C, mutant A222L) [Tan 2005]
Localisation in Moorella thermoacetica: mitochondrion [Doukov 2008]
Variants in Moorella thermoacetica: A121H/H122A (11% of wild type activity) [Kim 2004]; C316S (0.3% of wild type activity) [Kim 2004]; E115H/H116A (24% of wild type activity) [Kim 2004]; H113A (44% of wild type activity, in presence of imidazole, 45% of wild type activity) [Kim 2004]; H113A/H116A/H119A (no activity) [Kim 2004]; H113A/H119A (15% of wild type activity) [Kim 2004]; H116A (6% of wild type activity, in presence of imidazole, 3% of wild type activity) [Kim 2004]; H116A/G117H (0.8% of wild type activity) [Kim 2004]; H116C (46% of wild type activity) [Kim 2004]; H116D (0.4% of wild type activity) [Kim 2004]; H119A (27% of wild type activity) [Kim 2004]; H122A (3% of wild type activity) [Kim 2004]; H122A/A123H (72% of wild type activity) [Kim 2004]; K587A (42% of wild type activity) [Kim 2004]; K587A/H113A (0.7% of wild type activity) [Kim 2004]; N284A (41% of wild type activity) [Kim 2004]; N284A/H119A (36% of wild type activity) [Kim 2004]; A110C (mutation within tunnel region of alpha subunit, absence of strong cooperative inhibition of CO, no synthesis of acetyl-CoA) [Tan 2005]; A222L (mutation within tunnel region of alpha subunit, absence of strong cooperative inhibition of CO, no synthesis of acetyl-CoA) [Tan 2005]; A265M (mutation within tunnel region of alpha subunit, absence of strong cooperative inhibition of CO, little synthesis of acetyl-CoA) [Tan 2005]; A219F (mutant designed to block tunnel between Ni-Fe-S active site clusters, little enzymic activity. Metal clusters are properly assembled, impaired ability of CO to migrate through the tunnel) [Tan 2006]; A578C (mutant designed to block tunnel between Ni-Fe-S active site clusters, little enzymic activity. Metal clusters are properly assembled, impaired ability of CO to migrate through the tunnel) [Tan 2006]; F70W (mutant designed to block region that connects the CO tunnel at the betabeta interface with a water channel, little enzymic activity. Metal clusters are properly assembled, impaired ability of CO to migrate through the tunnel) [Tan 2006]; L215F (mutant designed to block tunnel between Ni-Fe-S active site clusters, little enzymic activity. Metal clusters are properly assembled, impaired ability of CO to migrate through the tunnel) [Tan 2006]; N101Q (mutant designed to block region that connects the CO tunnel at the betabeta interface with a water channel, little enzymic activity. Metal clusters are properly assembled, impaired ability of CO to migrate through the tunnel) [Tan 2006]
Variants in Moorella thermoacetica: A110C (alpha subunit mutant enzyme showing electron paramagnetic resonance spectrum after Ni-activation) [Tan 2008]; A222L (alpha subunit mutant enzyme showing electron paramagnetic resonance spectrum after Ni-activation) [Tan 2008]
Subunits in Moorella thermoacetica: hexamer (3 * 71000, beta, + 3 * 78000, alpha, SDS-PAGE) [Ragsdale 1983]; hexamer (3 * 78000 + 3 * 71000, alpha3,beta3, SDS-PAGE) [Ragsdale 1983]; hexamer (2 * 50000 + 2 * 71000 + 2 * 78000, alpha2beta2gamma2, SDS-PAGE) [Ramer 1989]; tetramer (alpha2,beta2, 2 * 82000 + 2 * 73000, enzyme previously thought to have an alpha3,beta3 structure, SDS-PAGE) [Xia 1996]; homodimer [Lindahl 2008]; tetramer [Tan 2007]; heterotetramer (x-ray crystallography) [Doukov 2008]
Molecular weight in Moorella thermoacetica: 71000 Da (3 * 71000, beta, + 3 * 78000, alpha, SDS-PAGE) [Ragsdale 1983]; 71000 Da (3 * 78000 + 3 * 71000, alpha3,beta3, SDS-PAGE) [Ragsdale 1983]; 78000 Da (3 * 71000, beta, + 3 * 78000, alpha, SDS-PAGE) [Ragsdale 1983]; 78000 Da (3 * 78000 + 3 * 71000, alpha3,beta3, SDS-PAGE) [Ragsdale 1983]; 155000 Da (sedimentation equilibrium centrifugation) [Ragsdale 1983]; 161000 Da (pore limit gel electrophoresis) [Ragsdale 1983]; 436000 Da (gel filtration) [Ragsdale 1983]; 250000 Da (gradient gel electrophoresis) [Diekert 1983]; 410000 Da (gel filtration) [Drake 1980, Ramer 1989]; 50000 Da (2 * 50000 + 2 * 71000 + 2 * 78000, alpha2beta2gamma2, SDS-PAGE) [Ramer 1989]; 71000 Da (2 * 50000 + 2 * 71000 + 2 * 78000, alpha2beta2gamma2, SDS-PAGE) [Ramer 1989]; 78000 Da (2 * 50000 + 2 * 71000 + 2 * 78000, alpha2beta2gamma2, SDS-PAGE) [Ramer 1989]; 73000 Da (alpha2,beta2, 2 * 82000 + 2 * 73000, enzyme previously thought to have an alpha3,beta3 structure, SDS-PAGE) [Xia 1996]; 82000 Da (alpha2,beta2, 2 * 82000 + 2 * 73000, enzyme previously thought to have an alpha3,beta3 structure, SDS-PAGE) [Xia 1996]; 300000 Da (sedimentation equilibrium ultracentrifugation) [Xia 1996]; 310000 Da [Tan 2007]
pH optimum in Moorella thermoacetica: 8.2-8.4 [Ragsdale 1983]; 10.6 [Drake 1980]; 10.6 (metyl viologen as substrate) [Drake 1980]; 5.3 [Ragsdale 1985]; 9 [Kim 2004]
pH range in Moorella thermoacetica: 8 (about 60% of activity at pH 9.0) [Kim 2004]
Temperature optimum in Moorella thermoacetica: 70 °C [Drake 1980]
Thermal stability in Moorella thermoacetica: 25-70 °C (purification can be done at 25°C without loss of activity, heating for 30 min at 67°C leads to apparent loss, heating for only a few min at 70°C activates the enzyme) [Ragsdale 1983]
Stability in Moorella thermoacetica: 98% loss of activity after 15 min in an aerobic buffer [Ragsdale 1983]; the presence of CO has no apparent effect on the stability [Ragsdale 1983]
Storage in Moorella thermoacetica: -20°C or 5°C, 50 mM Tris/HCl, pH 7.5, 2 mM sodium dithionite, 0.2 mM methyl viologen, 50% v/v glycerol, stable for more than 1 month [Ragsdale 1983]; -20°C, stored frozen in an oxygen-free atmosphere in buffer containing glycerol and 2 mM dithionite, not stable for more than 1 month [Ragsdale 1983]; 10°C, Tris/HCl, pH 7.6, enzyme is active for at least 2 days [Ragsdale 1983]; 5°C, stored in an oxygen-free atmosphere in buffer containing glycerol and 2 mM dithionite, not stable for more than 1 month [Ragsdale 1983]
Oxidation stability in Moorella thermoacetica: addition of the enzyme to an aerobic buffer, 50 mM Tris/HCl, pH 7.6 results in a 98% loss of activity within 15 min, presence of CO has no apparent effect on the stability of the enzyme [Ragsdale 1983]; extreme oxygen lability [Ragsdale 1983, Diekert 1983]; enzymatic activity is destroyed by air, a low amount of activity still is present after 2 h exposure to air [Drake 1980]
Crystal structure in Moorella thermoacetica: native and cyanide bound CODH/ACS complex [Kung 2009]
Cloning in Moorella thermoacetica: expressed in Escherichia coli strain JM109 [Tan 2007]; expressed in Escherichia coli [Tan 2008]

Enzyme: EC 1.2.7.4: anaerobic carbon-monoxide dehydrogenase.
Class: Oxidoreductases > Acting on the aldehyde or oxo group of donors > With an iron-sulfur protein as acceptor
Synonyms: acetyl coenzyme A synthase/carbon monoxide dehydrogenase, acetyl-CoA synthase/carbon monoxide dehydrogenase, ACS/CODH, Carbon dioxide/carbon monoxide oxidoreductase, Carbon monoxide dehydrogenase, carbon monoxide dehydrogenase-corrinoid enzyme complex, carbon monoxide dehydrogenase/acetyl-CoA synthase, Carbon monoxide oxidoreductase, Cdh, CO dehydrogenase, CO dehydrogenase complex, CO dehydrogenase complex II, CO dehydrogenase II, CO dehydrogenase/acetyl-CoA synthase, Co-DG, CO-DH, CODH, CODH II, CODH-II, CODH/ACS, CODHACS, CODHase, CODHII, coos, Dehydrogenase, carbon monoxide, EC 1.2.99.2, monoxide dehydrogenase/acetyl-CoA synthase, Ni,Fe-CODH, Ni,Fe-dependent carbon monoxide dehydrogenase, Ni-CODH, Ni-containing carbon monoxide dehydrogenase, Ni-Fe carbon monoxide dehydrogenase II
BRENDA pathways: reductive acetyl coenzyme A pathway
KEGG pathways: Methane metabolism; Microbial metabolism in diverse environments; Nitrotoluene degradation
MetaCyc pathways: carbon tetrachloride degradation II; hydrogen production VI; methanogenesis from acetate; reductive acetyl coenzyme A pathway I (homoacetogenic bacteria)
Protein in Moorella thermoacetica: studied in [Fuchs 1986, Diekert 1983, Lebertz 1987, Wood 1986, Raybuck 1987, Seravalli 1995, Shin 1992, Anderson 1994, Raybuck 1988, Ramer 1989, Lu 1991, Anderson 1993, Xia 1996, Seravalli 1997, Kim 2004, Feng 2004b, Tan 2006, Lindahl 2008, Tan 2007, Tan 2008]; formerly Clostridium thermoaceticum; ATCC 39073 [Ragsdale 1983]; formerly Clostridium thermoaceticum [Drake 1980, Ragsdale 1985]; bifunctional acetyl-coenzyme A synthase/carbon monoxide dehydrogenase, isolated alpha subunit [Tan 2005]; bifunctional enzyme with carbon-monoxide dehydrogenase/acetyl coenzyme A synthase activity [Volbeda 2004]; formerly Clostridium thermoaceticum strain ATCC 39073 [Doukov 2008]; strain DSM 521 [Seravalli 2008b]; P27989 (CODH/ACS subunit beta; formerly Clostridium thermoaceticum strain ATCC 39073) [Kung 2009]
Names used in Moorella thermoacetica: ACS/CODH (bifunctional enzyme with ACS alpha subunits and CODH beta subunits) [Lindahl 2008]; acetyl-CoA synthase/carbon monoxide dehydrogenase (bifunctional enzyme) [Tan 2007]; ACS/CODH (bifunctional enzyme) [Tan 2007]; CODH (forms a complex with acetyl-CoA synthase) [Tan 2007]; carbon monoxide dehydrogenase/acetyl-CoA synthase (bifunctional enzyme) [Doukov 2008, Kung 2009]; CODH/ACS [Doukov 2008]; CODH/ACS (bifunctional enzyme carbon monoxide dehydrogenase/acetyl-CoA synthase) [Doukov 2008]; CODHACS (bifunctional enzyme, CODHACS is a macromolecular machine that catalyzes the last step of the Wood-Ljungdahl pathway of anaerobic carbon dioxide fixation) [Seravalli 2008b]; acetyl coenzyme A synthase/carbon monoxide dehydrogenase [Tan 2008]; ACS/CODH [Tan 2008]; CODH (beta subunit of the bifunctional acetyl coenzyme A synthase/carbon monoxide dehydrogenase complex) [Tan 2008]; CODH [Kung 2009]; CODH/ACS (bifunctional enzyme) [Kung 2009]

References:
[Fuchs 1986] Fuchs, G. CO2 fixation in acetogenic bacteria: variations on a theme (1986), FEMS Microbiol. Rev., 39, 181-213.
[Ragsdale 1983] Ragsdale, S.W.; Clark, J.E.; Ljungdahl, L.G.; Lundie, L.L.; Drake, H.L. Properties of purified carbon monoxide dehydrogenase from Clostridium thermoaceticum, a nickel, iron-sulfur protein (1983), J. Biol. Chem., 258, 2364-2369.
[Diekert 1983] Diekert, G.; Ritter, M. Purification of the nickel protein carbon monoxide dehydrogenase of Clostridium thermoaceticum (1983), FEBS Lett., 151, 141-144.
[Drake 1980] Drake, H.L.; Hu, S.I.; Wood, H.G. Purification of carbon monoxide dehydrogenase, a nickel enzyme from Clostridium thermoaceticum (1980), J. Biol. Chem., 255, 7174-7180.
[Lebertz 1987] Lebertz, H.; Simon, H.; Courtney, L.F.; Benkovic, S.J.; Zydowsky, L.D.; Lee, K.; Floss, H.G. Stereochemistry of acetic acid formation from 5-methyltetrahydrofolate by Clostridium thermoaceticum (1987), J. Am. Chem. Soc., 109, 3173-3174.
[Wood 1986] Wood, H.G.; Ragsdale, S.W.; Pezacka, E. The acetyl-CoA pathway of autotrophic growth (1986), FEMS Microbiol. Rev., 39, 345-362.
[Ragsdale 1985] Ragsdale, S.W.; Wood, H.G. Acetate biosynthesis by acetogenic bacteria. Evidence that carbon monoxide dehydrogenase is the condensing enzyme that catalyzes the final steps of the synthesis (1985), J. Biol. Chem., 260, 3970-3977.
[Raybuck 1987] Raybuck, S.A.; Bastian, N.R.; Zydowsky, L.D.; Kobayashi, K.; Floss, H.G.; Orme-Johnson, W.H.; Walsh, C.T. Nickel-containing CO dehydrogenase catalyzes reversible decarbonylation of acetyl-CoA with retention of stereochemistry at the methyl group (1987), J. Am. Chem. Soc., 109, 3171-3173.
[Seravalli 1995] Seravalli, J.; Kumar, M.; Lu, W.P.; Ragsdale, S.W. Mechanism of CO oxidation by carbon monoxide dehydrogenase from Clostridium thermoaceticum and its inhibition by anions (1995), Biochemistry, 34, 7879-7888.
[Shin 1992] Shin, W.; Lindahl, P.A. Function and CO binding properties of the NiFe complex in carbon monoxide dehydrogenase from Clostridium thermoaceticum (1992), Biochemistry, 31, 12870-12875.
[Anderson 1994] Anderson, M.E.; Lindahl, P.A. Organization of clusters and internal electron pathways in CO dehydrogenase from Clostridium thermoaceticum: relevance to the mechanism of catalysis and cyanide inhibition (1994), Biochemistry, 33, 8702-8711.
[Raybuck 1988] Raybuck, S.A.; Bastian, N.R.; Orme-Johnson, W.H.; Walsh, C.T. Kinetic characterization of the carbon monoxide-acetyl-CoA (carbonyl group) exchange activity of the acetyl-CoA synthesizing CO dehydrogenase from Clostridium thermoaceticum (1988), Biochemistry, 27, 7698-7702.
[Ramer 1989] Ramer, S.E.; Raybuck, S.A.; Orme-Johnson, W.H.; Walsh, C.T. Kinetic characterization of the [3'-32P]coenzyme A/acetyl coenzyme A exchange catalyzed ba a three-subunit form of the carbon monoxide dehydrogenase/acetyl-CoA synthase from Clostridium thermoaceticum (1989), Biochemistry, 28, 4675-4680.
[Lu 1991] Lu, W.P.; Ragsdale, S.W. Reductive activation of the coenzyme A/acetyl-CoA isotopic exchange reaction catalyzed by carbon monoxide dehydrogenase from Clostridium thermoaceticum and its inhibition by nitrous oxide and carbon monoxide (1991), J. Biol. Chem., 266, 3554-3564.
[Anderson 1993] Anderson, M.E.; DeRose, V.J.; Hoffman, B.M.; Lindahl, P.A. Identification of a cyanide binding site in CO dehydrogenase from Clostridium thermoaceticum using EPR and ENDOR spectroscopies (1993), J. Am. Chem. Soc., 115, 12204-12205.
[Xia 1996] Xia, J.; Sinclair, J.F.; Baldwin, T.O.; Lindahl, P.A. Carbon monoxide dehydrogenase from Clostridium thermoaceticum: quaternary structure, stoichiometry of its SDS-induced dissociation, and characterization of the faster-migrating form (1996), Biochemistry, 35, 1965-1971.
[Seravalli 1997] Seravalli, J.; Kumar, M.; Lu, W.P.; Ragsdale, S.W. Mechanism of carbon monoxide oxidation by the carbon monoxide dehydrogenase/acetyl-CoA synthase from Clostridium thermoaceticum: Kinetic characterization of the intermediates (1997), Biochemistry, 36, 11241-11251.
[Kim 2004] Kim, E.J.; Feng, J.; Bramlett, M.R.; Lindahl, P.A. Evidence for a proton transfer network and a required persulfide-bond-forming cysteine residue in Ni-containing carbon monoxide dehydrogenases (2004), Biochemistry, 43, 5728-5734.
[Feng 2004b] Feng, J.; Lindahl, P.A. Effect of sodium sulfide on Ni-containing carbon monoxide dehydrogenases (2004), J. Am. Chem. Soc., 126, 9094-9100.
[Tan 2005] Tan, X.; Loke, H.K.; Fitch, S.; Lindahl, P.A. The tunnel of acetyl-coenzyme A synthase/carbon monoxide dehydrogenase regulates delivery of CO to the active site (2005), J. Am. Chem. Soc., 127, 5833-5839.
[Volbeda 2004] Volbeda, A.; Fontecilla-Camps, J.C. Crystallographic evidence for a CO/CO(2) tunnel gating mechanism in the bifunctional carbon monoxide dehydrogenase/acetyl coenzyme A synthase from Moorella thermoacetica (2004), J. Biol. Inorg. Chem., 9, 525-532.
[Tan 2006] Tan, X.; Volbeda, A.; Fontecilla-Camps, J.C.; Lindahl, P.A. Function of the tunnel in acetylcoenzyme A synthase/carbon monoxide dehydrogenase (2006), J. Biol. Inorg. Chem., 11, 371-378.
[Lindahl 2008] Lindahl, P.A. Implications of a carboxylate-bound C-cluster structure of carbon monoxide dehydrogenase (2008), Angew. Chem., 47, 4054-4056.
[Tan 2007] Tan, X.; Kagiampakis, I.; Surovtsev, I.V.; Demeler, B.; Lindahl, P.A. Nickel-dependent oligomerization of the alpha subunit of acetyl-coenzyme A synthase/carbon monoxide dehydrogenase (2007), Biochemistry, 46, 11606-11613.
[Doukov 2008] Doukov, T.I.; Blasiak, L.C.; Seravalli, J.; Ragsdale, S.W.; Drennan, C.L. Xenon in and at the end of the tunnel of bifunctional carbon monoxide dehydrogenase/acetyl-CoA synthase (2008), Biochemistry, 47, 3474-3483.
[Seravalli 2008b] Seravalli, J.; Ragsdale, S.W. Pulse-chase studies of the synthesis of acetyl-CoA by carbon monoxide dehydrogenase/acetyl-CoA synthase: evidence for a random mechanism of methyl and carbonyl addition (2008), J. Biol. Chem., 283, 8384-8394.
[Tan 2008] Tan, X.; Lindahl, P.A. Tunnel mutagenesis and Ni-dependent reduction and methylation of the alpha subunit of acetyl coenzyme A synthase/carbon monoxide dehydrogenase (2008), J. Biol. Inorg. Chem., 13, 771-778.
[Kung 2009] Kung, Y.; Doukov, T.I.; Seravalli, J.; Ragsdale, S.W.; Drennan, C.L. Crystallographic snapshots of cyanide- and water-bound C-clusters from bifunctional carbon monoxide dehydrogenase/acetyl-CoA synthase (2009), Biochemistry, 48, 7432-7440.